hydrogen to fumarate electron transfer (MetaCyc pathway; reactions matched in BKMS-react)

- hydrogen:quinone oxidoreductase (EC 1.12.5.1): H2 + menaquinone = menaquinol
   note: natural substrates
   ids: KEGG R02965; MetaCyc 1.12.5.1-RXN,RXN0-5256,RXN0-7399; BRENDA BR36978
- succinate dehydrogenase (electrogenic, proton-motive force generating) (EC 7.1.1.12); succinate dehydrogenase (EC 1.3.5.1) [Homo sapiens SDHA, SDHB; Mus musculus Sdha, Sdhb; Saccharomyces cerevisiae S288C SDH1, SDH2, YJL045W; Escherichia coli K-12 frdA, frdB, sdhA, sdhB; Arabidopsis thaliana SDH1-1, SDH1-2, SDH2-1, SDH2-2, SDH2-3; Bacillus subtilis subsp. subtilis str. 168 sdhA, sdhB]: succinate + menaquinone + 2 H+[side 1] = fumarate + menaquinol + 2 H+[side 2]
   note: Menaquinone is a poor electron acceptor from succinate and this reaction is energetically unfavourable. Succinate:menaquinone oxidoreductase activity is specifically inhibited by agents which dissipate the membrane potential implicating the proton gradient as a driving force. In this model the protons for menaquinone reduction are taken up from the periplasm, the protons liberated upon succinate oxidation are released to the cytoplasm and both reactions are linked by the transfer of electrons through the enzyme |CITS: [9799121]| (see also |CITS: [17154542]|); natural substrates
   ids: MetaCyc R601-RXN,RXN-21394; SABIO-RK 7838; BRENDA BR53482
Gene names in square brackets are Swiss-Prot proteins with that EC number.